# hypothetical protein (PA2600)

Organism: Pseudomonas aeruginosa PAO1
Location: Cytoplasmic
General function: oxidation-reduction process
Specific function: oxidoreductase activity, acting on paired donors, with incorporation or reduction of molecular oxygen